Antivenins
Homo sapiens, Comparative Toxicogenomics Database, MeSH D000997

Interactions in context:
- Antivenins affects the reaction [micrurus venom results in decreased activity of F10 protein] (PMID 33197555)
- Antivenins inhibits the reaction [Scorpion Venoms results in increased hydrolysis of NPY protein] (PMID 25239630)

Effects on cell and tissue processes:
- Antivenins inhibits the reaction [Pseudechis venom inhibits the reaction [[F10 protein co-treated with F5 protein] results in increased blood coagulation]], in Plasma (PMID 32442717)
- Antivenins inhibits the reaction [Crotalid Venoms results in increased positive regulation of coagulation], in Plasma (PMID 32841740)
